Category: Non-small cell lung cancer
Organism: Homo sapiens
Source: CPAD, cancer

Members (82):
1. ADAM10, ALDH1A3, ANXA2, APBB1, ARMCX3, BAD, BDNF, BSG, CAMP, CARD10, CASS4, CCL21, CCN1, CCN2, CCR4, CCR7, CDK5, DDX3X, DDX5, DEK, DIXDC1, DKK1, EGFR, ENO1, EPB41L1, EPHA3, ERBB2, ERRFI1, ETV4, FGFR1, FOXM1, FOXP3, GAB2, GRIA2, HGF, HIC1, HMGB1, HOXB5, HRH4, IFNA13, IGF1, IGFBP3, IL17A, IL27, KCTD20, LILRB2, NPRL2, NRSN2, PBXIP1, PINX1
2. POSTN, PPP1R13L, PTEN, RACK1, RASSF1, RBP2, RGS17, RNF146, RPS6KB2, SCAND3, SCGB3A1, SEMA3B, SIRT6, SLC3A2, SNAI1, SOX9, SPHK1, SPRY2, TAB3, TACSTD2, TGFB1, TNF, TP53, TRIM16, TUSC2, TUSC3, UBE2C, URGCP, USP7, VEGFA, WNT2, WRAP53